MLKL-related pathophysiological events in the endoplasmic reticulum and nucleus
MLKL as an emerging machinery for modulating organelle dynamics: regulatory mechanisms, pathophysiological significance, and targeted therapeutics. Yang Wang, et al. Front Pharmacol. 2025;16(NA). PMC11893596, F3

MLKL-related pathophysiological events in the endoplasmic reticulum and nucleus. Upon stimulation, MLKL is phosphorylated through the RIPK1/RIPK3 axis. Subsequently, phosphorylated MLKL translocates to the endoplasmic reticulum membrane, inducing structural disruption and promoting the release of Ca2+ from the endoplasmic reticulum into the cytoplasm. This leads to an increase in cytoplasmic ROS levels. Additionally, p-MLKL can activate UPR sensors such as IRE1α and PERK, which bind to GRP78, thereby initiating their phosphorylation and triggering an unconventional ERS response. The elevated ROS in the cytoplasm further enhances the activation of the PERK-eIF2α pathway. During necroptosis, RIPK3 and MLKL function as nuclear transport proteins, shuttling continuously between the nucleus and cytoplasm, while RIPK1 remains localized exclusively in either the nucleus or cytoplasm. Ubiquitination of nuclear RIPK1 provides a platform for the activation of nuclear RIPK3. Phosphorylated RIPK3 then interacts with MLKL, leading to MLKL phosphorylation. Both phosphorylated RIPK3 and MLKL then exit the nucleus together to form high-order oligomers, which further promote the formation of the cytosolic necrosome and ultimately lead to cell death. The activation of the PERK-eIF2α pathway and the increase in cytoplasmic ROS levels also facilitate the nuclear entry of MLKL

Candidate Homo sapiens genes, from OCR of the figure and alias matching: RIPK3, MLKL, RIPK1
